Increase, Cell injury/death leads to Increase, Cardiac remodelling
Key event relationship 3244, AOP-Wiki
Upstream event: Increase, Cell injury/death
Downstream event: Increase, Cardiac remodelling

Part of:
- Mitochondrial complexes inhibition leading to left ventricular function decrease via increased myocardial oxidative stress (AOP 479)